# 2-nitrophenol 2-monooxygenase
EC 1.14.13.31
Class: Oxidoreductases > Acting on paired donors, with incorporation or reduction of molecular oxygen > With NADH or NADPH as one donor, and incorporation of one atom of oxygen into the other donor
Systematic name: 2-nitrophenol,NADPH:oxygen 2-oxidoreductase (2-hydroxylating, nitrite-forming)
Also called: 2-nitrophenol oxygenase; nitrophenol oxygenase

[Reaction]
  2-nitrophenol + 2 NADPH + 2 H+ + O2 = catechol + nitrite + 2 NADP+ + H2O

[Reactions in KEGG]
  2-Nitrophenol + Oxygen + 2 NADPH + 2 H+ <=> Catechol + Nitrite + 2 NADP+ + H2O (R00828)

[Substrates]
  2-nitrophenol; NADPH; H+; O2

[Products]
  catechol; nitrite; NADP+; H2O

[Comment]
  Involved in the metabolism of nitro-aromatic compounds by a strain of Pseudomonas putida.

[History]
  EC 1.14.13.31 created 1989

[References]
  Zeyer J et al. Influence of para-substituents on the oxidative metabolism of o-nitrophenols by Pseudomonas putida B2. Appl Environ Microbiol 52:334-9 (1986) PMID:3752997
